Pathway: pyridoxal 5'-phosphate salvage
Organism: Rattus norvegicus (Rat)

Class: Cofactor metabolism

Sub-pathway: pyridoxal 5'-phosphate from pyridoxal
Step 1 of 1: Pyridoxal kinase, gene Pdxk, UniProt O35331, EC 2.7.1.35
  pyridoxal + ATP => pyridoxal 5'-phosphate + ADP + H(+) [RHEA:10224]
  pyridoxamine + ATP => pyridoxamine 5'-phosphate + ADP + H(+) [RHEA:25104]
  pyridoxine + ATP => pyridoxine 5'-phosphate + ADP + H(+) [RHEA:25108]
  Cofactors: Zn(2+), Mg(2+)
  Regulation: Activity is increased in the presence of K(+)or Na(+).
  Location: Cytoplasm, cytosol
  Function: Catalyzes the phosphorylation of the dietary vitamin B6 vitamers pyridoxal (PL), pyridoxine (PN) and pyridoxamine (PM) to form pyridoxal 5'-phosphate (PLP), pyridoxine 5'-phosphate (PNP) and pyridoxamine 5'-phosphate (PMP), respectively (By similarity). PLP is the active form of vitamin B6, and acts as a cofactor for over 140 different enzymatic reactions (By similarity).
  Evidence for the pathway: by similarity

Sub-pathway: pyridoxamine 5'-phosphate from pyridoxamine
Step 1 of 1: Pyridoxal kinase, gene Pdxk, UniProt O35331, EC 2.7.1.35
  pyridoxal + ATP => pyridoxal 5'-phosphate + ADP + H(+) [RHEA:10224]
  pyridoxamine + ATP => pyridoxamine 5'-phosphate + ADP + H(+) [RHEA:25104]
  pyridoxine + ATP => pyridoxine 5'-phosphate + ADP + H(+) [RHEA:25108]
  Cofactors: Zn(2+), Mg(2+)
  Regulation: Activity is increased in the presence of K(+)or Na(+).
  Location: Cytoplasm, cytosol
  Evidence for the pathway: by similarity

Sub-pathway: pyridoxal 5'-phosphate from pyridoxamine 5'-phosphate
Step 1 of 1: Pyridoxine-5'-phosphate oxidase, gene Pnpo, UniProt O88794, EC 1.4.3.5
  pyridoxamine 5'-phosphate + O2 + H2O => pyridoxal 5'-phosphate + H2O2 + NH4(+) [RHEA:15817] PMID:9601034
  pyridoxine 5'-phosphate + O2 => pyridoxal 5'-phosphate + H2O2 [RHEA:15149] PMID:9601034
  Cofactors: FMN
  Evidence for the pathway: curator inference (PMID:9601034)

Sub-pathway: pyridoxine 5'-phosphate from pyridoxine
Step 1 of 1: Pyridoxal kinase, gene Pdxk, UniProt O35331, EC 2.7.1.35
  pyridoxal + ATP => pyridoxal 5'-phosphate + ADP + H(+) [RHEA:10224]
  pyridoxamine + ATP => pyridoxamine 5'-phosphate + ADP + H(+) [RHEA:25104]
  pyridoxine + ATP => pyridoxine 5'-phosphate + ADP + H(+) [RHEA:25108]
  Cofactors: Zn(2+), Mg(2+)
  Regulation: Activity is increased in the presence of K(+)or Na(+).
  Location: Cytoplasm, cytosol
  Evidence for the pathway: by similarity

Sub-pathway: pyridoxal 5'-phosphate from pyridoxine 5'-phosphate
Step 1 of 1: Pyridoxine-5'-phosphate oxidase, gene Pnpo, UniProt O88794, EC 1.4.3.5
  pyridoxamine 5'-phosphate + O2 + H2O => pyridoxal 5'-phosphate + H2O2 + NH4(+) [RHEA:15817] PMID:9601034
  pyridoxine 5'-phosphate + O2 => pyridoxal 5'-phosphate + H2O2 [RHEA:15149] PMID:9601034
  Cofactors: FMN
  Function: Catalyzes the oxidation of either pyridoxine 5'-phosphate (PNP) or pyridoxamine 5'-phosphate (PMP) into pyridoxal 5'-phosphate (PLP).
  Evidence for the pathway: curator inference (PMID:9601034)
